MNXR176962: RXN-7591.c

Reaction: Gibberellin A4 (MNXM1364183) + 2 CO2 (MNXM13) + succinate (MNXM25) = 2-oxoglutarate (MNXM1368744) + gibberellin A36 (MNXM3999) + O2 (MNXM735438)
Not balanced or not checked.
Compounds:
- Gibberellin A4 (MNXM1364183; keggC:C11864), C19H24O5, charge 0, SMILES C=C1C[C@]23C[C@H]1CC[C@H]2[C@@]12CC[C@H](O)[C@](C)(C(=O)O1)[C@H]2[C@@H]3C(=O)O
- CO2 (MNXM13; chebi:16526), CO2, charge 0, SMILES O=C=O
- succinate (MNXM25; chebi:30031), C4H4O4, charge -2, SMILES O=C([O-])CCC(=O)[O-]
- 2-oxoglutarate (MNXM1368744; chebi:16810), C5H4O5, charge -2, SMILES O=C([O-])CCC(=O)C(=O)[O-]
- gibberellin A36 (MNXM3999; chebi:29595), C20H26O6, charge 0, SMILES C=C1C[C@]23C[C@H]1CC[C@H]2[C@]1(C=O)CC[C@H](O)[C@@](C)(C(=O)O)[C@H]1[C@@H]3C(=O)O
- O2 (MNXM735438; chebi:15379), O2, charge 0, SMILES O=O
EC numbers: 1.14.11.-

The same reaction in each source database:
- ModelSEED rxn24321 (RXN-7591.c): O2 + 2-Oxoglutarate + Gibberellin A36 = 2 CO2 + Succinate + H+ + Gibberellin A4
